Wilms tumour
Organism: Homo sapiens
Source: CancerGeneCensus, tumour types somatic

Members (4):
1. AMER1, DGCR8, SIX1, SIX2